Qrich1 (MGI:MGI:1916482)
Organism: Mus musculus
Type: Gene Ontology causal activity model

Annotated activities:
- Qrich1 acts causally upstream of or within kidney development [mutant phenotype: PMID 27002738]